CMP-3-deoxy-D-manno-octulosonate biosynthesis in Leptospira interrogans serogroup Icterohaemorrhagiae serovar copenhageni (strain Fiocruz L1-130)

Class: Nucleotide-sugar biosynthesis

Sub-pathway: CMP-3-deoxy-D-manno-octulosonate from 3-deoxy-D-manno-octulosonate and CTP
Step 1 of 1: 3-deoxy-manno-octulosonate cytidylyltransferase, gene kdsB (LIC_10625), UniProt Q72UN2, EC 2.7.7.38
  3-deoxy-alpha-D-manno-oct-2-ulosonate + CTP = CMP-3-deoxy-beta-D-manno-octulosonate + diphosphate [RHEA:23448]
  Location: Cytoplasm
  Function: Activates KDO (a required 8-carbon sugar) for incorporation into bacterial lipopolysaccharide in Gram-negative bacteria.
  Evidence for the pathway: by sequence model
